s-allylglycine
Type: synthetic organic

Targets:
1. Glutamic acid decarboxylase 1 [GAD1] (inhibitor, inhibition, selective; human)
2. Glutamic acid decarboxylase 2 [GAD2] (inhibitor, inhibition, selective; human)